Organism: Shewanella amazonensis (strain ATCC BAA-1098 / SB2B)

Sub-pathway: L-isoleucine from 2-oxobutanoate
Step 2 of 4: Ketol-acid reductoisomerase (NADP(+)), gene ilvC (Sama_3282), UniProt A1SAS8, EC 1.1.1.86
  (2R)-2,3-dihydroxy-3-methylbutanoate + NADP(+) = (2S)-2-acetolactate + NADPH + H(+) [RHEA:22068]
  (2R,3R)-2,3-dihydroxy-3-methylpentanoate + NADP(+) = (S)-2-ethyl-2-hydroxy-3-oxobutanoate + NADPH + H(+) [RHEA:13493]
  Cofactors: Mg(2+)
  Function: Involved in the biosynthesis of branched-chain amino acids (BCAA). Catalyzes an alkyl-migration followed by a ketol-acid reduction of (S)-2-acetolactate (S2AL) to yield (R)-2,3-dihydroxy-isovalerate. In the isomerase reaction, S2AL is rearranged via a Mg-dependent methyl migration to produce 3-hydroxy-3-methyl-2-ketobutyrate (HMKB). In the reductase reaction, this 2-ketoacid undergoes a metal-dependent reduction by NADPH to yield (R)-2,3-dihydroxy-isovalerate.
  Evidence for the pathway: by sequence model
Step 3 of 4: Dihydroxy-acid dehydratase, gene ilvD (Sama_3279), UniProt A1SAS5, EC 4.2.1.9
  (2R)-2,3-dihydroxy-3-methylbutanoate => 3-methyl-2-oxobutanoate + H2O [RHEA:24809]
  (2R,3R)-2,3-dihydroxy-3-methylpentanoate => (S)-3-methyl-2-oxopentanoate + H2O [RHEA:27694]
  Cofactors: [2Fe-2S] cluster, Mg(2+)
  Function: Functions in the biosynthesis of branched-chain amino acids. Catalyzes the dehydration of (2R,3R)-2,3-dihydroxy-3-methylpentanoate (2,3-dihydroxy-3-methylvalerate) into 2-oxo-3-methylpentanoate (2-oxo-3-methylvalerate) and of (2R)-2,3-dihydroxy-3-methylbutanoate (2,3-dihydroxyisovalerate) into 2-oxo-3-methylbutanoate (2-oxoisovalerate), the penultimate precursor to L-isoleucine and L-valine, respectively.
  Evidence for the pathway: by sequence model

Pathway: L-isoleucine biosynthesis (amino-acid biosynthesis) in Shewanella amazonensis (strain ATCC BAA-1098 / SB2B).
